Curated chemical-gene interactions, Comparative Toxicogenomics Database
Organism: Rattus norvegicus

The compound results in decreased activity of protein:
- Cat, Sod1 (PMID 2539851)

Effects on cell and tissue processes:
- [methylmercuric chloride affects carbohydrate metabolic process] which results in increased abundance of the compound, in Feces (PMID 31918252)

Compound: Lactose (MeSH D007785)
